Caur_3587 regulon
Chloroflexus sp. Y-400-fl, RegPrecise 3

Regulator family: ArsR
Regulator locus tag: Chy400_3868
Regulog: Caur_3587 - Chloroflexia
Regulator type: Transcription factor
Regulation mode: repressor
Size: 4 genes in 2 operons
Method: comparative genomics reconstruction; positions are relative to the first gene's start codon

Regulated operons:
- Caur_3587. Site: ATATTGACAATCTTCAATAT at -60 (score 6.6). Genes: Caur_3587 (Chy400_3868): transcriptional regulator, ArsR family.
- PF07992-MFS-PF07992. Site: ATATCGATGATCTTCGATAT at -43 (score 6). Genes: PF07992 (Chy400_3867): FAD-dependent pyridine nucleotide-disulphide oxidoreductase; MFS (Chy400_3866): transporter, major facilitator superfamily (MFS); PF07992 (Chy400_3865): FAD-dependent pyridine nucleotide-disulphide oxidoreductase.
